Pathway: hydrogen sulfide biosynthesis
Organism: Actinobacillus pleuropneumoniae serotype 3 (strain JL03)

Class: Sulfur metabolism

Sub-pathway: hydrogen sulfide from sulfite (NADPH route)
Step 1 of 1: Sulfite reductase [NADPH] hemoprotein beta-component, gene cysI (APJL_1881), UniProt B0BT17, EC 1.8.1.2
  hydrogen sulfide + 3 NADP(+) + 3 H2O = sulfite + 3 NADPH + 4 H(+) [RHEA:13801]
  Cofactors: siroheme, [4Fe-4S] cluster
  Evidence for the pathway: by sequence model
